5-hydroxy-(6E,8Z,11Z,14Z)-eicosatetraenoate (cpd40219) in ModelSEED biochemistry

formula C20H31O3, charge -1; SMILES CCCCC/C=C\C/C=C\C/C=C\C=C\C(O)CCCC(=O)[O-]; InChIKey KGIJOOYOSFUGPC-XTDASVJISA-M

Synonyms: (+/-)5-HETE; (6E,8Z,11Z,14Z)-5-hydroxyeicosa-6,8,11,14-tetraenoate; (6E,8Z,11Z,14Z)-5-hydroxyicosa-6,8,11,14-tetraenoate; 5-hydroxy-6E,8Z,11Z,14Z-eicosatetraenoate; 5-hydroxy-6E,8Z,11Z,14Z-icosatetraenoate

MetaCyc 5-HETE; ChEBI 65341

Consumed in:
- O2 + 5-hydroxy-(6E,8Z,11Z,14Z)-eicosatetraenoate + reduced [NADPH--hemoprotein reductase] <=> H2O + H+ + 5,20-dihydroxy-(6E,8Z,11Z,14Z)-eicosatetraenoate + oxidized [NADPH--hemoprotein reductase] (rxn52667)
- ATP + CoA + 5-hydroxy-(6E,8Z,11Z,14Z)-eicosatetraenoate <=> PPi + AMP + 5-hydroxy-(6E,8Z,11Z,14Z)-eicosatetraenoyl-CoA (rxn53259)